EC 2.3.2.1: D-glutamyltransferase

Reaction catalysed:
- D-glutamine + D-glutamate = gamma-D-glutamyl-D-glutamate + NH4(+)
- L(or D)-glutamine + (gamma-D-glutamyl)n-[peptide] = NH3 + (gamma-D-glutamyl)n+1-[peptide]
Other names: D-glutamyl transpeptidase
Comments:
- The enzyme catalyzes two reactions; the first is the transfer of a glutamyl residue from L- or D-glutamine to D-glutamate via a gamma linkage, forming gamma-glutamyl-D-glutamate, and the second is the transfer of additional glutamyl residues to the peptide, extending the polypeptide chain.
Class: Transferases (EC 2.-.-.-) > Acyltransferases (EC 2.3.-.-) > Aminoacyltransferases (EC 2.3.2.-)
Rhea reactions: D-glutamine + D-glutamate = gamma-D-glutamyl-D-glutamate + NH4(+) (RHEA:35623)
